Curated chemical-gene interactions, Comparative Toxicogenomics Database
Organism: Mus musculus

The compound results in decreased expression of protein alternative form:
- Trp63 (PMID 23243027)

Compound: LDN 193189 (MeSH C554430)
